Enzyme: arginine---pyruvate transaminase
EC 2.6.1.84
Class: Transferases > Transferring nitrogenous groups > Transaminases
Systematic name: L-arginine:pyruvate aminotransferase
Also called: arginine:pyruvate transaminase; AruH; ATase

[Reaction]
  L-arginine + pyruvate = 5-guanidino-2-oxopentanoate + L-alanine

[Reactions in KEGG]
  L-Arginine + Pyruvate <=> 5-Guanidino-2-oxopentanoate + L-Alanine (R08197)

[Substrates]
  L-arginine; pyruvate

[Products]
  5-guanidino-2-oxopentanoate; L-alanine

[Pathways]
  Arginine and proline metabolism (map00330)
  Metabolic pathways (map01100)

[Comment]
  A pyridoxal-phosphate protein. While L-arginine is the best substrate, the enzyme exhibits broad substrate specificity, with L-lysine, L-methionine, L-leucine, L-ornithine and L-glutamine also able to act as substrates, but more slowly. Pyruvate cannot be replaced by 2-oxoglutarate as amino-group acceptor. This is the first catalytic enzyme of the arginine transaminase pathway for L-arginine utilization in Pseudomonas aeruginosa. This pathway is only used when the major route of arginine catabolism, i.e. the arginine succinyltransferase pathway, is blocked.

[Orthologs]
  arginine:pyruvate transaminase (aruH, K12252)

[History]
  EC 2.6.1.84 created 2007

[References]
  Yang Z and Lu CD. Characterization of an arginine:pyruvate transaminase in arginine catabolism of Pseudomonas aeruginosa PAO1. J Bacteriol 189:3954-9 (2007) PMID:17416668
  Yang Z and Lu CD. Functional genomics enables identification of genes of the arginine transaminase pathway in Pseudomonas aeruginosa. J Bacteriol 189:3945-53 (2007) PMID:17416670
